# Ganglioside Fuc-GM1(d18:1(4E))

SwissLipids class SLM:000389739.
Synonyms: Fucosyl-ganglioside GM1(d18:1)
Parent class: alpha-L-fucosyl-(1->2)-beta-D-galactosyl-(1->3)-beta-D-N-acetylgalactosaminyl-(1->4)-[alpha-N-acetylneuraminosyl-(2->3)]-beta-D-galactosyl-(1->4)-beta-D-glucosyl-(11')-ceramide
Formula: C62H105N3O35R
SMILES: CCCCCCCCCCCCC\C=C\[C@@H](O)[C@H](CO[C@@H]1O[C@H](CO)[C@@H](O[C@@H]2O[C@H](CO)[C@H](O[C@@H]3O[C@H](CO)[C@H](O)[C@H](O[C@@H]4O[C@H](CO)[C@H](O)[C@H](O)[C@H]4O[C@@H]4O[C@@H](C)[C@@H](O)[C@@H](O)[C@@H]4O)[C@H]3NC(C)=O)[C@H](O[C@@]3(C[C@H](O)[C@@H](NC(C)=O)[C@@H](O3)[C@H](O)[C@H](O)CO)C([O-])=O)[C@H]2O)[C@H](O)[C@H]1O)NC([*])=O
ChEBI: CHEBI:78607
PMIDs: 11341836